Target: RHOF
Organism: Homo sapiens
Identifier: Q9HBH0
Protein name: Rho-related GTP-binding protein RhoF

Regulation collected from pathway and interaction resources:
1. AR (Androgen receptor) regulates transcription of RHOF [HTRIdb; PMID 20610535]
2. FOXP3 (Forkhead box protein P3) regulates transcription of RHOF [HTRIdb; PMID 20554955]

Intercellular roles and location: intracellular, plasma membrane